PDGRF signaling pathway
THE CHOLANGIOCYTE PRIMARY CILIUM IN HEALTH AND DISEASE. Adrian P. Mansini, et al. Biochim Biophys Acta. ;1864(4 Pt B):1245-1253. PMC5732091, F4

Quiescent cells express PDGFRα in primary cilia. Its activation induces ERK1/2 phosphorylation by induction of MEK1/2 and activation of AKT through PI3K resulting in cell cycle entry.

Text mining of the figure suggests these Homo sapiens genes: AKT1, PIK3R3, PIK3CA, PIK3CB, PIK3CG, AKT3, PDGFRB, PIK3R6, PIK3R4, PDGFRA, MAPK3, AKT2, PIK3R5, MAP2K2, MAP2K1, PIK3CD, MAPK1
